00966 - Glucosinolate biosynthesis in Parageobacillus thermoglucosidasius
Subsystem of Parageobacillus thermoglucosidasius NCIMB 11955 genome-scale model (BioModels BIOMD0000001084), a genome-scale metabolic model of Parageobacillus thermoglucosidasius. It holds 3 reactions and 1 gene.

reaction | equation | compartment | EC | gene rule | PMID
LEUTAi: L-Leucine:2-oxoglutarate aminotransferase | 4-Methyl-2-oxopentanoate + L-Glutamate => L-Leucine + 2-Oxoglutarate | cytosol | 2.6.1.6, 2.6.1.42 | RTMO02713 | -
VALTA: L-Valine:2-oxoglutarate aminotransferase | 3-Methyl-2-oxobutanoic + L-Glutamate <=> L-Valine + 2-Oxoglutarate | cytosol | 2.6.1.42 | RTMO02713 | -
ILETA: L-Isoleucine:2-oxoglutarate aminotransferase | L-Glutamate + (S)-3-Methyl-2-oxopentanoic <=> 2-Oxoglutarate + L-Isoleucine | cytosol | 2.6.1.42 | RTMO02713 | -